MNXR162893: Lipid body accumulation TAG(16:1(9Z)/16:1(9Z)/18:1(9Z)); plastid to cytosol

Reaction: Triacylglycerol (16:1(9Z)/16:1(9Z)/18:1(9Z)) (MNXM1094196) [side 1] = Triacylglycerol (16:1(9Z)/16:1(9Z)/18:1(9Z)) (MNXM1094196) [side 2]
Mass and charge balanced. Transport between compartments.
Compounds:
- Triacylglycerol (16:1(9Z)/16:1(9Z)/18:1(9Z)) (MNXM1094196; biggM:tag1619Z1619Z1819Z)

The same reaction in each source database:
- BiGG TAG_HDE_HDE_OLEt_h (Lipid body accumulation TAG(16:1(9Z)/16:1(9Z)/18:1(9Z)); plastid to cytosol): Triacylglycerol (16:1(9Z)/16:1(9Z)/18:1(9Z)) [cytosol] = Triacylglycerol (16:1(9Z)/16:1(9Z)/18:1(9Z)) [chloroplast]
